A compound

[Properties]
- Formula: C27H21NO11
- Exact mass: 535.1115
- Mol weight: 535.4557

[Classification]
- Lipids > PK  Polyketides > PK13 Aromatic polyketides > PK1312 Other aromatic polyketides

This compound is 11-O-Demethylpradimicinone I.
KEGG compound C06776

[Cross-references]
- PubChem: 8996
- ChEBI: 721
- NIKKAJI: J534.407G
